Text mining of the figure suggests these Homo sapiens genes: TLR4, TIRAP, MAL, MYD88, IRAK2, IRAK4, TRAF6, TAB2, TAB3, TAB1, TRAF3, IRF3

Caption: TLR signaling. Schematic representation of MyD88 dependent and TRIF dependent TLR4 signaling pathway culminating in the production of inflammatory cytokines and type I interferons.
Paper: Suppression of TLR Signaling by Targeting TIR domain-Containing Proteins. Ota Fekonja, et al. Curr Protein Pept Sci. 2012 Dec;13(8):776-788. PMC3594740, Fig. (1)
Pathway figure: TLR signaling
